A compound

[Properties]
- Formula: C19H22O5
- Exact mass: 330.1467
- Mol weight: 330.37

[Reactions]
- Strigolactone ABC-rings <=> this compound (R08989)
- this compound <=> Strigol (R08990, EC 1.14.13.-)
- this compound <=> Sorgomol (R13559)
- (11R)-Carlactonoic acid <=> this compound (R13563)

[Pathways]
- Carotenoid biosynthesis (map00906)
- Biosynthesis of secondary metabolites (map01110)

[Classification]
- Phytochemical compounds > Terpenoids > Carotenoids and apocarotenoids > Apocarotenoids

This compound is 5-Deoxystrigol.
KEGG compound C18037

[Cross-references]
- PubChem: 96024257
- ChEBI: 81466
- KNApSAcK: C00033500
- NIKKAJI: J2.176.606B
